SBML model, repository systemsomicslab/MSLipidMapper: Metabolism of lipids (part 5 of 11)

Organism: Schizosaccharomyces pombe 972h-
Annotated as: Reactome R-SPO-556833, GO:0006629

This event has been computationally inferred from an event that has been demonstrated in another species.The inference is based on the homology mapping from PANTHER. Briefly, reactions for which all involved PhysicalEntities (in input, output and catalyst) have a mapped orthologue/paralogue (for complexes at least 75% of components must have a mapping) are inferred to the other species. High level events are also inferred for these events to allow for easier navigation.More details and caveats of the event inference in Reactome. For details on PANTHER see also: http://www.pantherdb.org/about.jsp

8. 4-cholesten-7alpha-ol-3-one is reduced to 5beta-cholestan-7alpha-ol-3-one: 4CHOL7aOLONE [endoplasmic reticulum membrane] [endoplasmic reticulum membrane] + H+ [cytosol] [cytosol] + NADPH [cytosol] [cytosol] => 5beta-cholestan-7alpha-ol-3-one [cytosol] [cytosol] + NADP+ [cytosol] [cytosol]
   catalyst: Homologues of AKR1D1 [cytosol] [cytosol]
   Reactome R-SPO-192033, GO:0008106, EC 1.1.1.2
   This event has been computationally inferred from an event that has been demonstrated in another species.The inference is based on the homology mapping from PANTHER. Briefly, reactions for which all involved PhysicalEntities (in input, output and catalyst) have a mapped orthologue/paralogue (for complexes at least 75% of components must have a mapping) are inferred to the other species. High level events are also inferred for these events to allow for easier navigation.More details and caveats of the event inference in Reactome. For details on PANTHER see also: http://www.pantherdb.org/about.jsp
9. PI3P is dephosphorylated to PI by SACM1L at the Golgi membrane: H2O [cytosol] [cytosol] + PI3P [Golgi membrane] [Golgi membrane] => PI [Golgi membrane] [Golgi membrane] + Pi [cytosol] [cytosol]
   catalyst: SACM1L [Golgi membrane] [Golgi membrane]
   Reactome R-SPO-1676114, GO:0004438, EC 3.1.3.64
   This event has been computationally inferred from an event that has been demonstrated in another species.The inference is based on the homology mapping from PANTHER. Briefly, reactions for which all involved PhysicalEntities (in input, output and catalyst) have a mapped orthologue/paralogue (for complexes at least 75% of components must have a mapping) are inferred to the other species. High level events are also inferred for these events to allow for easier navigation.More details and caveats of the event inference in Reactome. For details on PANTHER see also: http://www.pantherdb.org/about.jsp
10. PI is hydrolyzed to 1-acyl LPI by PLA2[12]: PI [endoplasmic reticulum membrane] [endoplasmic reticulum membrane] + H2O [cytosol] [cytosol] => LCFA(-) [endoplasmic reticulum membrane] [endoplasmic reticulum membrane] + 1-acyl LPI [endoplasmic reticulum membrane] [endoplasmic reticulum membrane]
   catalyst: Homologues of PLA2G4C [endoplasmic reticulum membrane] [endoplasmic reticulum membrane]
   Reactome R-SPO-1482868, GO:0004623, EC 3.1.1.4
   This event has been computationally inferred from an event that has been demonstrated in another species.The inference is based on the homology mapping from PANTHER. Briefly, reactions for which all involved PhysicalEntities (in input, output and catalyst) have a mapped orthologue/paralogue (for complexes at least 75% of components must have a mapping) are inferred to the other species. High level events are also inferred for these events to allow for easier navigation.More details and caveats of the event inference in Reactome. For details on PANTHER see also: http://www.pantherdb.org/about.jsp
11. 1-acyl LPG is acylated to PG by CRLS1 (IM): 1-acyl LPG [mitochondrial inner membrane] [mitochondrial inner membrane] + acyl-CoA [mitochondrial matrix] [mitochondrial matrix] => CoA-SH [mitochondrial matrix] [mitochondrial matrix] + PG [mitochondrial inner membrane] [mitochondrial inner membrane]
   catalyst: crd1 [mitochondrial inner membrane] [mitochondrial inner membrane]
   Reactome R-SPO-1482689, GO:0003841, EC 2.3.1.51
   This event has been computationally inferred from an event that has been demonstrated in another species.The inference is based on the homology mapping from PANTHER. Briefly, reactions for which all involved PhysicalEntities (in input, output and catalyst) have a mapped orthologue/paralogue (for complexes at least 75% of components must have a mapping) are inferred to the other species. High level events are also inferred for these events to allow for easier navigation.More details and caveats of the event inference in Reactome. For details on PANTHER see also: http://www.pantherdb.org/about.jsp
12. PE is methylated to PC by PEMT: PE [endoplasmic reticulum membrane] [endoplasmic reticulum membrane] + 3 AdoMet [cytosol] [cytosol] => PC [endoplasmic reticulum membrane] [endoplasmic reticulum membrane] + 3 AdoHcy [cytosol] [cytosol]
   catalyst: PEMT [endoplasmic reticulum membrane] [endoplasmic reticulum membrane]
   Reactome R-SPO-1483174, GO:0004608, EC 2.1.1.17
   This event has been computationally inferred from an event that has been demonstrated in another species.The inference is based on the homology mapping from PANTHER. Briefly, reactions for which all involved PhysicalEntities (in input, output and catalyst) have a mapped orthologue/paralogue (for complexes at least 75% of components must have a mapping) are inferred to the other species. High level events are also inferred for these events to allow for easier navigation.More details and caveats of the event inference in Reactome. For details on PANTHER see also: http://www.pantherdb.org/about.jsp
13. SMPD1 hydrolyzes SPHM: SPHM d18:1 [lysosomal lumen] [lysosomal lumen] + H2O [lysosomal lumen] [lysosomal lumen] => ChoP [lysosomal lumen] [lysosomal lumen] + H+ [lysosomal lumen] [lysosomal lumen] + CERA [lysosomal lumen] [lysosomal lumen]
   catalyst: ppn1 [lysosomal lumen] [lysosomal lumen]
   Reactome R-SPO-1605797, GO:0004767, EC 3.1.4.12
   This event has been computationally inferred from an event that has been demonstrated in another species.The inference is based on the homology mapping from PANTHER. Briefly, reactions for which all involved PhysicalEntities (in input, output and catalyst) have a mapped orthologue/paralogue (for complexes at least 75% of components must have a mapping) are inferred to the other species. High level events are also inferred for these events to allow for easier navigation.More details and caveats of the event inference in Reactome. For details on PANTHER see also: http://www.pantherdb.org/about.jsp
14. 1,2-diacyl-glycerol + acyl-CoA => triacylglycerol + CoASH [DGAT2]: FACoA [cytosol] [cytosol] + DAG [cytosol] [cytosol] => CoA-SH [cytosol] [cytosol] + TAG [cytosol] [cytosol]
   catalyst: dga1 [endoplasmic reticulum membrane] [endoplasmic reticulum membrane] (species_11069409)
   Reactome R-SPO-549192, GO:0004144, EC 2.3.1.20
   This event has been computationally inferred from an event that has been demonstrated in another species.The inference is based on the homology mapping from PANTHER. Briefly, reactions for which all involved PhysicalEntities (in input, output and catalyst) have a mapped orthologue/paralogue (for complexes at least 75% of components must have a mapping) are inferred to the other species. High level events are also inferred for these events to allow for easier navigation.More details and caveats of the event inference in Reactome. For details on PANTHER see also: http://www.pantherdb.org/about.jsp
15. KDSR reduces 3-ketosphingoid: H+ [cytosol] [cytosol] + 3-ketosphingoid [endoplasmic reticulum membrane] [endoplasmic reticulum membrane] + NADPH [cytosol] [cytosol] => sphingoid base [cytoplasm] [cytoplasm] + NADP+ [cytosol] [cytosol]
   catalyst: KDSR [endoplasmic reticulum membrane] [endoplasmic reticulum membrane]
   Reactome R-SPO-428123, GO:0047560, EC 1.1.1.102
   This event has been computationally inferred from an event that has been demonstrated in another species.The inference is based on the homology mapping from PANTHER. Briefly, reactions for which all involved PhysicalEntities (in input, output and catalyst) have a mapped orthologue/paralogue (for complexes at least 75% of components must have a mapping) are inferred to the other species. High level events are also inferred for these events to allow for easier navigation.More details and caveats of the event inference in Reactome. For details on PANTHER see also: http://www.pantherdb.org/about.jsp
16. HAO2 tetramer oxidises 2OH-PALM: 2OH-PALM [peroxisomal matrix] [peroxisomal matrix] + O2 [peroxisomal matrix] [peroxisomal matrix] => 2oxo-PALM [peroxisomal matrix] [peroxisomal matrix] + H2O2 [peroxisomal matrix] [peroxisomal matrix]
   catalyst: HAO2 tetramer [peroxisomal matrix] [peroxisomal matrix]
   Reactome R-SPO-6787811, GO:0003973, EC 1.1.3.15
   This event has been computationally inferred from an event that has been demonstrated in another species.The inference is based on the homology mapping from PANTHER. Briefly, reactions for which all involved PhysicalEntities (in input, output and catalyst) have a mapped orthologue/paralogue (for complexes at least 75% of components must have a mapping) are inferred to the other species. High level events are also inferred for these events to allow for easier navigation.More details and caveats of the event inference in Reactome. For details on PANTHER see also: http://www.pantherdb.org/about.jsp
17. GGT1, 5 dimers hydrolyse LTC4 to LTD4: H2O [extracellular region] [extracellular region] + LTC4 [extracellular region] [extracellular region] => LTD4 [extracellular region] [extracellular region] + L-Glu [extracellular region] [extracellular region]
   catalyst: GGT1, 5 dimers [plasma membrane] [plasma membrane]
   Reactome R-SPO-266046, GO:0036374, EC 3.4.19.13
   This event has been computationally inferred from an event that has been demonstrated in another species.The inference is based on the homology mapping from PANTHER. Briefly, reactions for which all involved PhysicalEntities (in input, output and catalyst) have a mapped orthologue/paralogue (for complexes at least 75% of components must have a mapping) are inferred to the other species. High level events are also inferred for these events to allow for easier navigation.More details and caveats of the event inference in Reactome. For details on PANTHER see also: http://www.pantherdb.org/about.jsp
18. PXLP-K278-ETNPPL tetramer hydrolyses PETA: H2O [mitochondrial matrix] [mitochondrial matrix] + PETA [mitochondrial matrix] [mitochondrial matrix] => Pi [mitochondrial matrix] [mitochondrial matrix] + CH3CHO [mitochondrial matrix] [mitochondrial matrix] + NH3 [mitochondrial matrix] [mitochondrial matrix]
   catalyst: PXLP-K278-ETNPPL tetramer [mitochondrial matrix] [mitochondrial matrix]
   Reactome R-SPO-5696415, GO:0050459, EC 4.2.3.2
   This event has been computationally inferred from an event that has been demonstrated in another species.The inference is based on the homology mapping from PANTHER. Briefly, reactions for which all involved PhysicalEntities (in input, output and catalyst) have a mapped orthologue/paralogue (for complexes at least 75% of components must have a mapping) are inferred to the other species. High level events are also inferred for these events to allow for easier navigation.More details and caveats of the event inference in Reactome. For details on PANTHER see also: http://www.pantherdb.org/about.jsp
19. PI3P is dephosphorylated to PI by SYNJ/MTMs at the plasma membrane: PI3P [plasma membrane] [plasma membrane] + H2O [cytosol] [cytosol] => PI [plasma membrane] [plasma membrane] + Pi [cytosol] [cytosol]
   catalyst: MTM1,MTMR1,MTMR3,MTMR6,MTMR14,SYNJ1,SYNJ2 [cytosol] [cytosol]
   Reactome R-SPO-1675994, GO:0004438, EC 3.1.3.64
   This event has been computationally inferred from an event that has been demonstrated in another species.The inference is based on the homology mapping from PANTHER. Briefly, reactions for which all involved PhysicalEntities (in input, output and catalyst) have a mapped orthologue/paralogue (for complexes at least 75% of components must have a mapping) are inferred to the other species. High level events are also inferred for these events to allow for easier navigation.More details and caveats of the event inference in Reactome. For details on PANTHER see also: http://www.pantherdb.org/about.jsp
20. MOGAT1,2,3 transfer acyl group from acyl-CoA to 2-acylglycerol to form DAG: acyl-CoA [cytosol] [cytosol] + 2AG [cytosol] [cytosol] => CoA-SH [cytosol] [cytosol] + DAG [cytosol] [cytosol]
   catalyst: dga1 [endoplasmic reticulum membrane] [endoplasmic reticulum membrane] (species_11079163)
   Reactome R-SPO-6800334, GO:0003846, EC 2.3.1.22
   This event has been computationally inferred from an event that has been demonstrated in another species.The inference is based on the homology mapping from PANTHER. Briefly, reactions for which all involved PhysicalEntities (in input, output and catalyst) have a mapped orthologue/paralogue (for complexes at least 75% of components must have a mapping) are inferred to the other species. High level events are also inferred for these events to allow for easier navigation.More details and caveats of the event inference in Reactome. For details on PANTHER see also: http://www.pantherdb.org/about.jsp
21. PI(3,4)P2 is phosphorylated to PI(3,4,5)P3 by PIP5K1A-C at the plasma membrane: ATP [cytosol] [cytosol] + PI(3,4)P2 [plasma membrane] [plasma membrane] => ADP [cytosol] [cytosol] + PI(3,4,5)P3 [plasma membrane] [plasma membrane]
   catalyst: its3 [cytosol] [cytosol]
   Reactome R-SPO-1675773, GO:0052742
   This event has been computationally inferred from an event that has been demonstrated in another species.The inference is based on the homology mapping from PANTHER. Briefly, reactions for which all involved PhysicalEntities (in input, output and catalyst) have a mapped orthologue/paralogue (for complexes at least 75% of components must have a mapping) are inferred to the other species. High level events are also inferred for these events to allow for easier navigation.More details and caveats of the event inference in Reactome. For details on PANTHER see also: http://www.pantherdb.org/about.jsp
22. 5beta-cholestan-7alpha,24(S)-diol-3-one is reduced to 5beta-cholestan-3alpha,7alpha,24(S)-triol: H+ [cytosol] [cytosol] + NADPH [cytosol] [cytosol] + 5beta-cholestan-7alpha,24(S)-diol-3-one [cytosol] [cytosol] => 5beta-cholestan-3alpha,7alpha,24(S)-triol [cytosol] [cytosol] + NADP+ [cytosol] [cytosol]
   catalyst: Homologues of AKR1C4 [cytosol] [cytosol]
   Reactome R-SPO-193758, GO:0008106, EC 1.1.1.2
   This event has been computationally inferred from an event that has been demonstrated in another species.The inference is based on the homology mapping from PANTHER. Briefly, reactions for which all involved PhysicalEntities (in input, output and catalyst) have a mapped orthologue/paralogue (for complexes at least 75% of components must have a mapping) are inferred to the other species. High level events are also inferred for these events to allow for easier navigation.More details and caveats of the event inference in Reactome. For details on PANTHER see also: http://www.pantherdb.org/about.jsp
23. ABHD4 hydrolyses NAPE: NAPE [endoplasmic reticulum membrane] [endoplasmic reticulum membrane] + H2O [cytosol] [cytosol] => GPAEA [endoplasmic reticulum membrane] [endoplasmic reticulum membrane] + acyl group [endoplasmic reticulum membrane] [endoplasmic reticulum membrane]
   catalyst: ABHD4 [endoplasmic reticulum membrane] [endoplasmic reticulum membrane]
   Reactome R-SPO-5694583, GO:0016787, EC 3
   This event has been computationally inferred from an event that has been demonstrated in another species.The inference is based on the homology mapping from PANTHER. Briefly, reactions for which all involved PhysicalEntities (in input, output and catalyst) have a mapped orthologue/paralogue (for complexes at least 75% of components must have a mapping) are inferred to the other species. High level events are also inferred for these events to allow for easier navigation.More details and caveats of the event inference in Reactome. For details on PANTHER see also: http://www.pantherdb.org/about.jsp
24. PE is hydrolyzed to 2-acyl LPE by PLA2[4]: PE [endoplasmic reticulum membrane] [endoplasmic reticulum membrane] + H2O [cytosol] [cytosol] => LCFA(-) [endoplasmic reticulum membrane] [endoplasmic reticulum membrane] + 2-acyl LPE [endoplasmic reticulum membrane] [endoplasmic reticulum membrane]
   catalyst: PLA2(4) [cytosol] [cytosol]
   Reactome R-SPO-1482828, GO:0008970, EC 3.1.1.32
   This event has been computationally inferred from an event that has been demonstrated in another species.The inference is based on the homology mapping from PANTHER. Briefly, reactions for which all involved PhysicalEntities (in input, output and catalyst) have a mapped orthologue/paralogue (for complexes at least 75% of components must have a mapping) are inferred to the other species. High level events are also inferred for these events to allow for easier navigation.More details and caveats of the event inference in Reactome. For details on PANTHER see also: http://www.pantherdb.org/about.jsp
25. ENPP6 hydrolyzes lysophosphatidylcholine: H2O [extracellular region] [extracellular region] + lysophosphatidylcholine [plasma membrane] [plasma membrane] => ChoP [extracellular region] [extracellular region] + MAG [extracellular region] [extracellular region]
   catalyst: ENPP6 [plasma membrane] [plasma membrane]
   Reactome R-SPO-6814797, GO:0047390, EC 3.1.4.38
   This event has been computationally inferred from an event that has been demonstrated in another species.The inference is based on the homology mapping from PANTHER. Briefly, reactions for which all involved PhysicalEntities (in input, output and catalyst) have a mapped orthologue/paralogue (for complexes at least 75% of components must have a mapping) are inferred to the other species. High level events are also inferred for these events to allow for easier navigation.More details and caveats of the event inference in Reactome. For details on PANTHER see also: http://www.pantherdb.org/about.jsp
26. 2-acyl LPG is acylated to PG by CRLS1 (IM): 2-acyl LPG [mitochondrial inner membrane] [mitochondrial inner membrane] + acyl-CoA [mitochondrial matrix] [mitochondrial matrix] => CoA-SH [mitochondrial matrix] [mitochondrial matrix] + PG [mitochondrial inner membrane] [mitochondrial inner membrane]
   catalyst: crd1 [mitochondrial inner membrane] [mitochondrial inner membrane]
   Reactome R-SPO-1482546, GO:0047144, EC 2.3.1.52
   This event has been computationally inferred from an event that has been demonstrated in another species.The inference is based on the homology mapping from PANTHER. Briefly, reactions for which all involved PhysicalEntities (in input, output and catalyst) have a mapped orthologue/paralogue (for complexes at least 75% of components must have a mapping) are inferred to the other species. High level events are also inferred for these events to allow for easier navigation.More details and caveats of the event inference in Reactome. For details on PANTHER see also: http://www.pantherdb.org/about.jsp
27. PG is hydrolyzed to 1-acyl LPG by PLA2G4B (IM): PG [mitochondrial inner membrane] [mitochondrial inner membrane] + H2O [mitochondrial matrix] [mitochondrial matrix] => 1-acyl LPG [mitochondrial inner membrane] [mitochondrial inner membrane] + LCFA(-) [mitochondrial inner membrane] [mitochondrial inner membrane]
   catalyst: PLA2G [mitochondrial inner membrane] [mitochondrial inner membrane]
   Reactome R-SPO-1482745, GO:0004623, EC 3.1.1.4
   This event has been computationally inferred from an event that has been demonstrated in another species.The inference is based on the homology mapping from PANTHER. Briefly, reactions for which all involved PhysicalEntities (in input, output and catalyst) have a mapped orthologue/paralogue (for complexes at least 75% of components must have a mapping) are inferred to the other species. High level events are also inferred for these events to allow for easier navigation.More details and caveats of the event inference in Reactome. For details on PANTHER see also: http://www.pantherdb.org/about.jsp
28. SBF1 binds MTMR2: SBF1 [endoplasmic reticulum membrane] [endoplasmic reticulum membrane] + MTMR2 [cytosol] [cytosol] => MTMR2:SBF1 [endoplasmic reticulum membrane] [endoplasmic reticulum membrane]
   catalyst: SBF1 [endoplasmic reticulum membrane] [endoplasmic reticulum membrane]
   Reactome R-SPO-6809764, GO:0043495
   This event has been computationally inferred from an event that has been demonstrated in another species.The inference is based on the homology mapping from PANTHER. Briefly, reactions for which all involved PhysicalEntities (in input, output and catalyst) have a mapped orthologue/paralogue (for complexes at least 75% of components must have a mapping) are inferred to the other species. High level events are also inferred for these events to allow for easier navigation.More details and caveats of the event inference in Reactome. For details on PANTHER see also: http://www.pantherdb.org/about.jsp
29. SPHK2 binds SPHK2 inhibitors: Homologues of SPHK2 [cytosol] [cytosol] + SPHK2 inhibitors [cytosol] [cytosol] => SPHK2:SPHK2 inhibitors [cytosol] [cytosol]
   Reactome R-SPO-9695917
   This event has been computationally inferred from an event that has been demonstrated in another species.The inference is based on the homology mapping from PANTHER. Briefly, reactions for which all involved PhysicalEntities (in input, output and catalyst) have a mapped orthologue/paralogue (for complexes at least 75% of components must have a mapping) are inferred to the other species. High level events are also inferred for these events to allow for easier navigation.More details and caveats of the event inference in Reactome. For details on PANTHER see also: http://www.pantherdb.org/about.jsp
30. OSBPL5,8,10 exchange PS with PI4P from ER membrane to plasma membrane: PS [endoplasmic reticulum membrane] [endoplasmic reticulum membrane] + PI4P [plasma membrane] [plasma membrane] => PS [plasma membrane] [plasma membrane] + PI4P [endoplasmic reticulum membrane] [endoplasmic reticulum membrane]
   catalyst: OSBPL5,8,10 [cytosol] [cytosol]
   Reactome R-SPO-8867876, GO:0120014
   This event has been computationally inferred from an event that has been demonstrated in another species.The inference is based on the homology mapping from PANTHER. Briefly, reactions for which all involved PhysicalEntities (in input, output and catalyst) have a mapped orthologue/paralogue (for complexes at least 75% of components must have a mapping) are inferred to the other species. High level events are also inferred for these events to allow for easier navigation.More details and caveats of the event inference in Reactome. For details on PANTHER see also: http://www.pantherdb.org/about.jsp
31. Btn-ACACA:2Mn2+ polymer carboxylates Ac-CoA to form Mal-CoA: ATP [cytosol] [cytosol] + HCO3- [cytosol] [cytosol] + Ac-CoA [cytosol] [cytosol] => ADP [cytosol] [cytosol] + H+ [cytosol] [cytosol] + Mal-CoA [cytosol] [cytosol] + Pi [cytosol] [cytosol]
   catalyst: Btn-ACACA:2Mn2+ polymer [cytosol] [cytosol]
   stimulator: CIT [cytosol] [cytosol]
   Reactome R-SPO-75851, GO:0046949, GO:0003989, EC 6.4.1.2
   This event has been computationally inferred from an event that has been demonstrated in another species.The inference is based on the homology mapping from PANTHER. Briefly, reactions for which all involved PhysicalEntities (in input, output and catalyst) have a mapped orthologue/paralogue (for complexes at least 75% of components must have a mapping) are inferred to the other species. High level events are also inferred for these events to allow for easier navigation.More details and caveats of the event inference in Reactome. For details on PANTHER see also: http://www.pantherdb.org/about.jsp
32. SMPD2 and 3 hydrolyze sphingomyelin (plasma membrane): SPHM d18:1 [plasma membrane] [plasma membrane] + H2O [cytosol] [cytosol] => CERA [plasma membrane] [plasma membrane] + H+ [cytosol] [cytosol] + ChoP [plasma membrane] [plasma membrane]
   catalyst: SMPD2,3:Mg2+ [plasma membrane] [plasma membrane]
   Reactome R-SPO-1606273, GO:0004767, EC 3.1.4.12
   This event has been computationally inferred from an event that has been demonstrated in another species.The inference is based on the homology mapping from PANTHER. Briefly, reactions for which all involved PhysicalEntities (in input, output and catalyst) have a mapped orthologue/paralogue (for complexes at least 75% of components must have a mapping) are inferred to the other species. High level events are also inferred for these events to allow for easier navigation.More details and caveats of the event inference in Reactome. For details on PANTHER see also: http://www.pantherdb.org/about.jsp
33. MECR dimer reduces tdec2-CoA to DEC-CoA: NADPH [mitochondrial matrix] [mitochondrial matrix] + tdec2-CoA [mitochondrial matrix] [mitochondrial matrix] + H+ [mitochondrial matrix] [mitochondrial matrix] => NADP+ [mitochondrial matrix] [mitochondrial matrix] + DEC-CoA [mitochondrial matrix] [mitochondrial matrix]
   catalyst: MECR dimer [mitochondrial matrix] [mitochondrial matrix]
   Reactome R-SPO-8952873, GO:0019166, EC 1.3.1.38
   This event has been computationally inferred from an event that has been demonstrated in another species.The inference is based on the homology mapping from PANTHER. Briefly, reactions for which all involved PhysicalEntities (in input, output and catalyst) have a mapped orthologue/paralogue (for complexes at least 75% of components must have a mapping) are inferred to the other species. High level events are also inferred for these events to allow for easier navigation.More details and caveats of the event inference in Reactome. For details on PANTHER see also: http://www.pantherdb.org/about.jsp
34. SPHK1 phosphorylates sphingoid: ATP [cytosol] [cytosol] + SPG [cytosol] [cytosol] => S1P [cytoplasm] [cytoplasm] + ADP [cytosol] [cytosol] + H+ [cytosol] [cytosol]
   catalyst: Homologues of SPHK1 [cytosol] [cytosol]
   Reactome R-SPO-428273, GO:0001727
   This event has been computationally inferred from an event that has been demonstrated in another species.The inference is based on the homology mapping from PANTHER. Briefly, reactions for which all involved PhysicalEntities (in input, output and catalyst) have a mapped orthologue/paralogue (for complexes at least 75% of components must have a mapping) are inferred to the other species. High level events are also inferred for these events to allow for easier navigation.More details and caveats of the event inference in Reactome. For details on PANTHER see also: http://www.pantherdb.org/about.jsp
35. acetoacetyl-CoA+acetyl-CoA => HMG-CoA + CoASH: ACA-CoA [mitochondrial matrix] [mitochondrial matrix] + Ac-CoA [mitochondrial matrix] [mitochondrial matrix] => CoA-SH [mitochondrial matrix] [mitochondrial matrix] + HMG CoA [mitochondrial matrix] [mitochondrial matrix]
   catalyst: HMGCS2 [mitochondrial matrix] [mitochondrial matrix]
   Reactome R-SPO-73918, GO:0004421, EC 2.3.3.10
   This event has been computationally inferred from an event that has been demonstrated in another species.The inference is based on the homology mapping from PANTHER. Briefly, reactions for which all involved PhysicalEntities (in input, output and catalyst) have a mapped orthologue/paralogue (for complexes at least 75% of components must have a mapping) are inferred to the other species. High level events are also inferred for these events to allow for easier navigation.More details and caveats of the event inference in Reactome. For details on PANTHER see also: http://www.pantherdb.org/about.jsp
36. PS is hydrolyzed to 1-acyl LPS by PLA2[9]: H2O [cytosol] [cytosol] + PS [endoplasmic reticulum membrane] [endoplasmic reticulum membrane] => LCFA(-) [endoplasmic reticulum membrane] [endoplasmic reticulum membrane] + 1-acyl LPS [endoplasmic reticulum membrane] [endoplasmic reticulum membrane]
   catalyst: PLA2(8) [cytosol] [cytosol]
   Reactome R-SPO-1482771, GO:0004623, EC 3.1.1.4
   This event has been computationally inferred from an event that has been demonstrated in another species.The inference is based on the homology mapping from PANTHER. Briefly, reactions for which all involved PhysicalEntities (in input, output and catalyst) have a mapped orthologue/paralogue (for complexes at least 75% of components must have a mapping) are inferred to the other species. High level events are also inferred for these events to allow for easier navigation.More details and caveats of the event inference in Reactome. For details on PANTHER see also: http://www.pantherdb.org/about.jsp
37. HSD11B2,HSD11B1 dimer oxidise CORT to COR: CORT [cytosol] [cytosol] + NADP+ [cytosol] [cytosol] => H+ [cytosol] [cytosol] + NADPH [cytosol] [cytosol] + COR [cytosol] [cytosol]
   catalyst: HSD11B2 [endoplasmic reticulum membrane] [endoplasmic reticulum membrane]
   Reactome R-SPO-194023, GO:0070523
   This event has been computationally inferred from an event that has been demonstrated in another species.The inference is based on the homology mapping from PANTHER. Briefly, reactions for which all involved PhysicalEntities (in input, output and catalyst) have a mapped orthologue/paralogue (for complexes at least 75% of components must have a mapping) are inferred to the other species. High level events are also inferred for these events to allow for easier navigation.More details and caveats of the event inference in Reactome. For details on PANTHER see also: http://www.pantherdb.org/about.jsp